A KEGG ortholog group

Functional classification
- KEGG Orthology (KO) > Brite Hierarchies > Protein families: genetic information processing > Spliceosome
- KEGG Orthology (KO) > Brite Hierarchies > RNA family > Non-coding RNAs
- Spliceosome > Splicing related RNAs
- Non-coding RNAs > Small nuclear RNA > Sm-class snRNA

This ortholog is U11 small nuclear RNA.
KEGG ortholog K28309
Symbol: RNU11

Genes in model organisms
- Homo sapiens (human): RNU11
- Mus musculus (house mouse): Gm24890, Gm25785, Gm22472, Gm25097, Rnu11
- Drosophila melanogaster (fruit fly): snRNA:U11
- Caenorhabditis elegans (nematode): W08F4.19
- Danio rerio (zebrafish): snrnau11, 137488581

References
- Gopanenko AV et al. Human ribosomal protein eS1 is engaged in cellular events related to processing and functioning of U11 snRNA. Nucleic Acids Res 45:9121-9137 (2017) PMID:28666385
